Curated chemical-gene interactions, Comparative Toxicogenomics Database
Organism: Drosophila melanogaster

Interactions in context:
- anethole affects the reaction [OAMB protein affects the abundance of the compound] (PMID 15986384)
- cinnamyl alcohol affects the reaction [OAMB protein affects the abundance of the compound] (PMID 15986384)
- Eugenol affects the reaction [OAMB protein affects the abundance of the compound] (PMID 15986384)
- OAMB protein affects the abundance of the compound (PMID 15986384)

Compound: Cyclic AMP (MeSH D000242)
